Candidate Homo sapiens genes, from OCR of the figure and alias matching: FAS, FADD, TRADD

Caption: The above picture shows the mitochondrial pathway of apoptosis. Apoptosis is induced through the P53 that causes the activation of BAX, inhibition of BCL2, and the release of cytochrome C from mitochondria. Cytochrome C activates caspase 9, which then activates caspases 6 and 7 and finally caspase 3. After all, apoptosis occurs
Paper: Premature ovarian insufficiency restoration after chemotherapy: current achievements and future prospects on its treatment or management. Hamideh Aboutalebi, et al. J Ovarian Res. 2025;18(NA). PMC12312501, F3
Pathway figure: Above picture shows the mitochondrial pathway of apoptosis
